UCHL1 (ubiquitin C-terminal hydrolase L1)
Homo sapiens, UbiBrowser, known E3 ligase substrates

E3 family: SINGLE_OTHER

Substrates (3):
- HSPA5 (heat shock protein family A (Hsp70) member 5): We determined that UCHL1 interacted with glucose-regulated protein of 78 kDa (GRP78) and prompted GRP78 degradation via ubiquitination; PMID 32606430
- SMN1 (survival of motor neuron 1, telomeric): Ubiquitin carboxyl-terminal hydrolase L1 (UCHL1) regulates the level of SMN expression through ubiquitination in primary spinal muscular atrophy fibroblasts.; PMID 20713032
- CTTN (cortactin): Importantly, we found that UCHL1 interacts with CTTN, and may function as a ligase promoting CTTN degradation by increasing K48-linked ubiquitination of CTTN; PMID 32120844
